tris(2-ethylhexyl)phosphate
Gallus gallus, Comparative Toxicogenomics Database, MeSH C049232

Tris(2-ethylhexyl)phosphate results in increased expression of mRNA:
- CYP3A7, HSD3B2, UGT1A9, VTG2 (PMID 24273086)

Tris(2-ethylhexyl)phosphate results in decreased expression of mRNA:
- THRSP (PMID 24273086)
